Bi-allelic alterations in DNA repair genes underpin Homologous recombination DNA repair defects in breast cancer
Bi-allelic alterations in DNA repair genes underpin Homologous recombination DNA repair defects in breast cancer. Robert W. Mutter, et al. J Pathol. ;242(2):165-177. PMC5516531, F1

Tumors were prospectively collected from 56 patients for ex-vivo functional assessment of the status of the HR pathway, using RAD51 foci analysis. Tumors were classified as HR deficient or proficient using this assay. A multi-faceted genomics approach, integrating whole-exome sequencing, analysis of germ-line mutations, copy number variation, gene expression, and methylation was then used to determine the underlying etiology of HRD.
